A compound

[Reactions]
* Geranylgeranyl diphosphate <=> this compound + Diphosphate (R13296, EC 4.2.3.224)

This compound is Allokutznerene.
KEGG compound C22898
Also called: (3S,3aS,7aR,10aR,10bS)-3,6,7a,10,10-Pentamethyl-1,2,3,4,5,7,7a,8,9,10,10a,10b-dodecahydrodicyclopenta[d,g]indene
